# PaaR regulon

Organism: Flavobacteriales bacterium ALC-1
Source: RegPrecise 3
Regulator type: Transcription factor
Regulation mode: repressor
Size: 16 genes in 1 operons
Method: comparative genomics reconstruction; positions are relative to the first gene's start codon

Regulated operons:
Operon paaE-paaA-paaB-paaC-paaD-FBALC1_14232-paaG-FBALC1_14222-paaH-paaY-paaJ-FBALC1_14202-paaZ-FBALC1_14192-paaF-paaY2
  Site: CAAACTAACAAGTGTTAG at -39 (score 6.2)
  paaE (FBALC1_14257): Probable phenylacetic acid degradation NADH oxidoreductase paaE (EC 1.-.-.
  paaA (FBALC1_14252): Phenylacetate-CoA oxygenase, PaaA subunit
  paaB (FBALC1_14247): Phenylacetate-CoA oxygenase, PaaB subunit
  paaC (FBALC1_14242): Phenylacetate-CoA oxygenase, PaaC subunit
  paaD (FBALC1_14237): Phenylacetate-CoA oxygenase, PaaD subunit
  FBALC1_14232: hypothetical protein
  paaG (FBALC1_14227): Enoyl-CoA hydratase (EC 4.2.1.17)
  FBALC1_14222: serine racemase
  paaH (FBALC1_14217): 3-hydroxybutyryl-CoA dehydrogenase (EC 1.1.1.157)
  paaY (FBALC1_14212): thioesterase superfamily protein
  paaJ (FBALC1_14207): Beta-ketoadipyl CoA thiolase (EC 2.3.1.-)
  FBALC1_14202: Probable short-chain dehydrogenase
  paaZ (FBALC1_14197): Aldehyde dehydrogenase (EC 1.2.1.3), PaaZ
  FBALC1_14192: hypothetical protein
  paaF (FBALC1_14187): Enoyl-CoA hydratase (EC 4.2.1.17)
  paaY2 (FBALC1_14182): Phenylacetic acid degradation protein PaaY

Biological process: Phenylacetic acid degradation
Effector: Phenylacetyl-CoA
Regulator family: TetR
Regulator locus tag: FBALC1_14262
Regulog: PaaR - Flavobacteria
